Interferon gamma-1b (USAN/INN)
KEGG drug D00747
Also called: Actimmune (TN)

Properties:
  Formula: C734H1166N204O216S5
  Exact mass: 16454.5130
  Mol weight: 16464.69
  Type: Peptide
  Sequence: MQDPYVKEAE NLKKYFNAGH SDVADNGTLF LGILKNWKEE SDRKIMQSQI VSFYFKLFKN FKDDQSIQKS VETIKEDMNV KFFNSNKKKR DDFEKLTNYS VTDLNVQRKA IHELIQVMAE LSPAAKTGKR KRSQMLFRGR

Efficacy:
  Antineoplastic, Immunomodulator, Biological response modifier

Diseases:
  Chronic granulomatous disease
  Malignant osteopetrosis

Targets:
  IFNGR1 (CD119)
  IFNGR2

Pathways of the targets:
  Cytokine-cytokine receptor interaction (hsa04060)
  JAK-STAT signaling pathway (hsa04630)
  Natural killer cell mediated cytotoxicity (hsa04650)
  Pathways in cancer (hsa05200)

Class:
  Immunological agent
  DG01752  Interferone

Classification:
  Anatomical Therapeutic Chemical (ATC) classification > L ANTINEOPLASTIC AND IMMUNOMODULATING AGENTS > L03 IMMUNOSTIMULANTS > L03A IMMUNOSTIMULANTS > L03AB Interferons > L03AB03 Interferon gamma
  USP drug classification > Immunological Agents > Immunostimulants > Interferons > Interferon Gamma-1b
  Drug groups > Immunological agent > DG01752  Interferone > DG00737  Interferon gamma
  Drug classes > Immunological agent > DG01752  Interferone
  Target-based classification of drugs > Signaling molecules and receptors > Cytokine receptors > Interferon receptors > IFNGR1 (CD119)
  Target-based classification of drugs > Signaling molecules and receptors > Cytokine receptors > Interferon receptors > IFNGR2

Comment:
  ATC code: L03AB03
  Chemical structure group: DG00737
  Product (DG00737): D00747<US> D03357<JP>

Cross-references:
  CAS: 98059-61-1
  PubChem: 7847812
  ChEBI: 5939
